pyrimidine ribonucleosides salvage II (MetaCyc pathway; reactions matched in BKMS-react)

1. cytidine + H2O = uridine + NH3
   enzyme: cytidine deaminase (EC 3.5.4.5) [Homo sapiens CDA; Mus musculus Cda; Saccharomyces cerevisiae S288C CDD1; Escherichia coli K-12 cdd; Arabidopsis thaliana CDA1, CDA2, CDA3, CDA5, CDA6, CDA7, CDA8; Bacillus subtilis subsp. subtilis str. 168 cdd]
   note: natural substrates
   ids: KEGG R01878; MetaCyc CYTIDEAM2-RXN; SABIO-RK 89; BRENDA BR22742
2. uridine + H2O = D-ribose + uracil
   enzyme: purine nucleosidase (EC 3.2.2.1) [Arabidopsis thaliana NSH3]; uridine nucleosidase (EC 3.2.2.3) [Saccharomyces cerevisiae S288C URH1; Arabidopsis thaliana URH1, URH2]; adenosine nucleosidase (EC 3.2.2.7) [Arabidopsis thaliana NSH3, URH1]; ribosylpyrimidine nucleosidase (EC 3.2.2.8) [Escherichia coli K-12 rihB]
   note: natural substrates
   ids: KEGG R01080; MetaCyc URIDINE-NUCLEOSIDASE-RXN; SABIO-RK 472; BRENDA BR32612
Gene names in square brackets are Swiss-Prot proteins with that EC number.